MNXR104782: Fatty acid intracellular transport

Reaction: (6Z,9Z,12Z,15Z,18Z,21Z)-tetracosahexaenoyl-CoA [side 1] = (6Z,9Z,12Z,15Z,18Z,21Z)-tetracosahexaenoyl-CoA [side 2]
Mass and charge balanced. Transport between compartments.

The same reaction in each source database:
- BiGG TETHEX3COAtx (Fatty acid intracellular transport): Tetracosahexaenoyl coenzyme A [peroxisome] = Tetracosahexaenoyl coenzyme A [cytosol]
- VMH TETHEX3COAtx: tetracosahexaenoyl coenzyme A [cytosol] => tetracosahexaenoyl coenzyme A [peroxisome]
